quizalofop-ethyl
organism not stated, Comparative Toxicogenomics Database, MeSH C064835

Quizalofop-ethyl results in decreased activity of protein:
- ACHE (PMID 21251949)
